OR7A10: pathway-derived functional interactions
Reactome functional interaction network. Organism: Homo sapiens.

- OR7A10 is acted on by [activation] REEP1.
- OR7A10 is functionally linked, without direction, to [same complex, shared input] RTP1, RTP2.